Drug: Dimethadione (USAN/INN)
KEGG drug D03838

Properties
  Formula: C5H7NO3
  Exact mass: 129.0426
  Mol weight: 129.11

Efficacy
  Anticonvulsant

Class
  Neuropsychiatric agent
  DG03199  Antiepileptic agent
  DG02032  Oxazolidine antiepileptic

Classification
  Drug groups > Neuropsychiatric agent > DG03199  Antiepileptic agent > DG02032  Oxazolidine antiepileptic

Comment
  Oxazolidine derivative

Cross-references
  CAS: 695-53-4
  PubChem: 17397924
  LigandBox: D03838
  J-GLOBAL: J6.938H
